N-Acetyl-D-galactosamine + Oxygen <=> N-Acetyl-D-galactosamino-1,5-lactone + Hydrogen peroxide
KEGG reaction R12976

[Equation]
N-Acetyl-D-galactosamine + Oxygen <=> N-Acetyl-D-galactosamino-1,5-lactone + Hydrogen peroxide

[Compounds]
- Oxygen (C00007, O2)
- Hydrogen peroxide (C00027, H2O2)
- N-Acetyl-D-galactosamine (C01132, C8H15NO6)
- N-Acetyl-D-galactosamino-1,5-lactone (C22489, C8H13NO6)

[Substrate-product pairs]
- N-Acetyl-D-galactosamine / N-Acetyl-D-galactosamino-1,5-lactone (RC00066)

[Enzymes]
- N-acylhexosamine oxidase (EC 1.1.3.29)

[Comment]
- the first step of two-step reaction (see R12975, R12976+R12977)
